Subunit: TMEM120B
Organism: Homo sapiens

Complexes listed under this subunit:
1. TMEM120B x2 [PDB; PDB:7f73]